SgaR - Enterobacteriales
Enterobacteriales, RegPrecise 3

Biological process: Ascorbate utilization
Effector: Ascorbate-6-phosphate
Regulator family: LacI
Regulator type: Transcription factor
Regulation mode: repressor
Genomes: Salmonella typhimurium LT2 (6 genes); Yersinia pestis KIM (2 genes); Erwinia carotovora subsp. atroseptica SCRI1043 (5 genes); Photorhabdus luminescens subsp. laumondii TTO1 (4 genes); Klebsiella pneumoniae subsp. pneumoniae MGH 78578 (4 genes); Citrobacter koseri ATCC BAA-895 (6 genes); Enterobacter sp. 638 (6 genes); Edwardsiella tarda EIB202 (4 genes); Proteus mirabilis HI4320 (4 genes)
Most common sites: ATTTGATAGCGCTATCACAA, TTGTGATAGCGCTATCAAAT, TTGTGATAGCGCTATCATTT, AAATGATAGCGCTATCACAA, CGCTGGTAGCGCTATCTTTG, CAAAGATAGCGCTACCAGCG

Regulated gene orthologs, most conserved first:
- sgaA (Ascorbate-specific PTS system, EIIA component (EC 2.7.1.-)): 9 of 9 genomes (STM2344, y1618, ECA3773, plu1979, KPN_01747, CKO_00489, Ent638_2846, ETAE_3026, PMI1777)
- sgaR (Ascorbate utilization transcriptional regulator SgaR, LacI family): 9 of 9 genomes (STM2345, y1619, ECA3772, plu1978, KPN_01748, CKO_00488, Ent638_2847, ETAE_3025, PMI1778)
- sgaB (Ascorbate-specific PTS system, EIIB component (EC 2.7.1.69)): 8 of 9 genomes (STM2343, ECA3774, plu1980, KPN_01746, CKO_00490, Ent638_2845, ETAE_3027, PMI1776)
- sgaT (Ascorbate-specific PTS system, EIIC component): 8 of 9 genomes (STM2342, ECA3775, plu1981, KPN_01745, CKO_00491, Ent638_2844, ETAE_3028, PMI1775)
- tktA (Transketolase, N-terminal section (EC 2.2.1.1)): 3 of 9 genomes (STM2341, CKO_00492, Ent638_2843)
- tktB (Transketolase, C-terminal section (EC 2.2.1.1)): 3 of 9 genomes (STM2340, CKO_00493, Ent638_2842)
- tal (Transaldolase (EC 2.2.1.2)): 1 of 9 genomes (ECA3776)
